ETV3: pathway-derived functional interactions
Reactome functional interaction network. Organism: Homo sapiens.

ETV3 is acted on by [expression control] CREB1, CREM, ZNF263.
ETV3 is functionally linked, without direction, to [same complex, shared input] DDX20, E2F4, RBL1, SIN3B.